chymostatin
Rattus norvegicus, Comparative Toxicogenomics Database, MeSH C002101

Chymostatin results in decreased susceptibility to protein modified form:
- Agt (PMID 21602471)

Interactions in context:
- Enalapril affects the reaction [chymostatin results in decreased susceptibility to AGT protein modified form] (PMID 21602471)
